Reaction: 3'-Phosphoadenylyl sulfate + 6-Deoxo-24-epicathasterone <-> Adenosine 3',5'-bisphosphate + 6-Deoxo-24-epicathasterone 22-O-sulfate (SABIO-RK)

Arabidopsis thaliana: Sulfotransferases (EC 2.8.2).
  - 3'-Phosphoadenylyl sulfate + 6-Deoxo-24-epicathasterone => Adenosine 3',5'-bisphosphate + 6-Deoxo-24-epicathasterone 22-O-sulfate; rate law Michaelis-Menten; recombinant; pH 7.5, 25 °C; Vmax/Km(6-Deoxo-24-epicathasterone) 0.0022 katal M^-1 g^-1, Km(6-Deoxo-24-epicathasterone) 1.9e-06 M, concentration(unknown compound) 0.1 mg/ml, concentration(3'-Phosphoadenylyl sulfate) 5e-06 M, concentration(6-Deoxo-24-epicathasterone) 3.8e-07 to 1.33e-05 M, Vmax 4.4e-09 katal g^-1